flrt3 (ZFIN:ZDB-GENE-030131-1988)
GO-CAM causal activity model. Organism: Danio rerio.

Annotated activities:
- flrt3 has protein binding [physical interaction: PMID 19765300]